Cholecalciferol
Bos taurus, Comparative Toxicogenomics Database, MeSH D002762

Cholecalciferol results in decreased activity of protein:
- XDH (PMID 35395231)
